GARRE1 (KIAA0355)
Signalling relations curated in SPIKE. Organism: Homo sapiens.

Upstream: MYC inhibits (-) GARRE1 by transcription regulation. MYC putative target genes [Zeller 2006, PMID 17093053]